Target: PIK3CD+PIK3R1
Organism: Homo sapiens
Identifier: complex of O00329_P27986

Regulation collected from pathway and interaction resources:
1. Signalling regulators without a cited paper, each activates PIK3CD+PIK3R1: CD19+CD81+CR2+IFITM1, HRAS, ICOS, KRAS, NRAS, PIK3AP1 [KEGG-MEDICUS]
2. Signalling regulators without a cited paper, each inhibits PIK3CD+PIK3R1: PTPN11, PTPN6 [KEGG-MEDICUS]

Intercellular roles and location: intracellular, receptor